Possible Homo sapiens genes, matched automatically to the figure's text: JAK1, JAK2, JAK3, TYK2, STAT1, STAT5A, STAT6, STAT2, STAT3, STAT4, STAT5B

Caption: Physiologic JAK-STAT signaling. The classical JAK/STAT signaling pathway begins with (A) recognition and binding of an extracellular cytokine by its respective receptor leading to (B) receptor dimerization, docking of JAK protein, JAK autophosphorylation, and phosphorylation of the receptor’s cytoplasmic tail. STAT proteins are then able to (C) bind via their SH2 domains to these activated receptors, undergoing the critical activating step of tyrosine phosphorylation that allows them to dimerize with other STAT proteins and (D) translocate to the nucleus to effect transcription of target genes. Abbreviations: JAK—Janus kinase; STAT—signal transducer and activator of transcription.
Paper: The Role and Therapeutic Targeting of JAK/STAT Signaling in Glioblastoma. Alexander Ou, et al. Cancers (Basel). 2021 Feb;13(3):437. PMC7865703, F1
Pathway figure: Physiologic JAK-STAT signaling
